Hayer2005_CaMKII_noPKA_model3 (BioModels MODEL9086926384) (part 1 of 2)

Publication: PMID 16110334

Compartments: default_compartment (size 1e-18); geometry (size 9e-17); geometry_sbo_1_sbc_ (size 1e-17)

Species
- CaM_minus_Ca4 [geometry]: initial 0
- PP1_minus_active [geometry]: initial 1.8
- PP1_minus_active_slash_Deph_minus_thr286_slash_Deph_minus_thr286_cplx [geometry]: initial 0
- PP1_minus_active_slash_Deph_minus_thr286b_slash_Deph_minus_thr286b_cplx [geometry]: initial 0
- PP1_minus_active_slash_Deph_minus_thr305_slash_Deph_minus_thr305_cplx [geometry]: initial 0
- PP1_minus_active_slash_Deph_minus_thr286c_slash_Deph_minus_thr286c_cplx [geometry]: initial 0
- PP1_minus_active_slash_Deph_minus_thr305a_slash_Deph_minus_thr305a_cplx [geometry]: initial 0
- Ca [geometry]: initial 0.08
- PKA_minus_active [geometry]: initial 0.0185185
- PKA_minus_active_slash_PKA_minus_phosph_minus_I1_slash_PKA_minus_phosph_minus_I1_cplx [geometry]: initial 0
- PKA_minus_active_slash_PKA_minus_phosph_minus_I1_PSD_slash_PKA_minus_phosph_minus_I1_PSD_cplx [geometry]: initial 0
- CaMKII_slash_CaMKII [geometry]: initial 20
- CaMKII_slash_CaMKII_minus_CaM [geometry]: initial 0
- CaMKII_slash_CaMKII_minus_thr286_star__minus_CaM [geometry]: initial 0
- CaMKII_slash_CaMKII_star__star__star_ [geometry]: initial 0
- CaMKII_slash_CaMKII_minus_thr286 [geometry]: initial 0
- CaMKII_slash_tot_CaM_CaMKII_slash_CaM_act_305_slash_CaM_act_305_cplx [geometry]: initial 6.3263e-11
- CaMKII_slash_tot_CaM_CaMKII_slash_CaM_act_286_slash_CaM_act_286_cplx [geometry]: initial 2.44537e-08
- CaMKII_slash_tot_autonomous_CaMKII_slash_auton_305_slash_auton_305_cplx [geometry]: initial 4.90056e-08
- CaMKII_slash_tot_autonomous_CaMKII_slash_auton_286_slash_auton_286_cplx [geometry]: initial 1.89444e-05
- CaMKII_slash_CaMK_minus_thr305 [geometry]: initial 0
- CaM_slash_CaM [geometry]: initial 26.3333
- CaM_slash_CaM_minus_PSD [geometry_sbo_1_sbc_]: initial 26.3333
- CaM_minus_Ca3 [geometry]: initial 0
- CaM_minus_TR2_minus_Ca2 [geometry]: initial 0
- PP1_slash_I1 [geometry]: initial 1.8
- PP1_slash_I1_star_ [geometry]: initial 0
- PP1_slash_PP1_minus_I1_star_ [geometry]: initial 0
- PP1_slash_PP1_minus_I1 [geometry]: initial 0
- PP2A [geometry]: initial 0.111111
- PP2A_slash_PP2A_minus_dephosph_minus_I1_slash_PP2A_minus_dephosph_minus_I1_cplx [geometry]: initial 1.99333e-06
- PP2A_slash_PP2A_minus_dephosph_minus_PP1_minus_I_star__slash_PP2A_minus_dephosph_minus_PP1_minus_I_star__cplx [geometry]: initial 0.00691
- PP2A_slash_PP2A_minus_dephosph_minus_I1_PSD_slash_PP2A_minus_dephosph_minus_I1_PSD_cplx [geometry]: initial 2.21556e-07
- PP2A_slash_PP2A_minus_dephosph_minus_PP1_minus_I_star__PSD_slash_PP2A_minus_dephosph_minus_PP1_minus_I_star__PSD_cplx [geometry]: initial 0.00127907
- CaNAB_minus_Ca4 [geometry]: initial 0
- CaNAB_minus_Ca4_slash_dephosph_inhib1_noCaM_slash_dephosph_inhib1_noCaM_cplx [geometry]: initial 0
- CaNAB_minus_Ca4_slash_dephosph_inhib1_noCaM_PSD_slash_dephosph_inhib1_noCaM_PSD_cplx [geometry]: initial 0
- PP2B_slash_CaNAB [geometry]: initial 1
- PP2B_slash_CaNAB_minus_Ca2 [geometry]: initial 0
- CaMKII_minus_thr286_minus_CaM_minus_PSD [geometry_sbo_1_sbc_]: initial 0
- CaMKII_minus_CaM_minus_PSD [geometry_sbo_1_sbc_]: initial 0
- CaMKII_minus_thr286_minus_PSD [geometry_sbo_1_sbc_]: initial 0
- CaMKII_minus_PSD [geometry_sbo_1_sbc_]: initial 0
- CaMKII_star__star__star__minus_PSD [geometry_sbo_1_sbc_]: initial 0
- tot_minus_auto_minus_PSD_slash_auton_minus_305_minus_PSD_slash_auton_minus_305_minus_PSD_cplx [geometry_sbo_1_sbc_]: initial 0
- tot_minus_auto_minus_PSD_slash_auton_minus_286_minus_PSD_slash_auton_minus_286_minus_PSD_cplx [geometry_sbo_1_sbc_]: initial 0
- tot_minus_auto_minus_PSD_slash_auton_minus_autoph_slash_auton_minus_autoph_cplx [geometry_sbo_1_sbc_]: initial 0
- CaM_minus_TR2_minus_Ca2_minus_PSD [geometry_sbo_1_sbc_]: initial 0
- CaM_minus_Ca3_minus_PSD [geometry_sbo_1_sbc_]: initial 0.00254583
- CaM_minus_Ca4_minus_PSD [geometry_sbo_1_sbc_]: initial 0
- Ca_minus_PSD [geometry_sbo_1_sbc_]: initial 0.08
- PP1_PSD_slash_I1 [geometry_sbo_1_sbc_]: initial 4
- PP1_PSD_slash_I1_star_ [geometry_sbo_1_sbc_]: initial 0
- PP1_PSD_slash_PP1_minus_I1_star_ [geometry_sbo_1_sbc_]: initial 0
- PP1_PSD_slash_PP1_minus_I1 [geometry_sbo_1_sbc_]: initial 0
- PP1_minus_active_PSD [geometry_sbo_1_sbc_]: initial 4
- PP1_minus_active_PSD_slash_Deph_minus_thr286_slash_Deph_minus_thr286_cplx [geometry_sbo_1_sbc_]: initial 0
- PP1_minus_active_PSD_slash_Deph_minus_thr286b_slash_Deph_minus_thr286b_cplx [geometry_sbo_1_sbc_]: initial 0
- PP1_minus_active_PSD_slash_Deph_minus_thr286c_slash_Deph_minus_thr286c_cplx [geometry_sbo_1_sbc_]: initial 0
- PP1_minus_active_PSD_slash_Deph_minus_thr305a_slash_Deph_minus_thr305a_cplx [geometry_sbo_1_sbc_]: initial 0
- PP1_minus_active_PSD_slash_Deph_minus_thr305_slash_Deph_minus_thr305_cplx [geometry_sbo_1_sbc_]: initial 0
- NMDAR [geometry_sbo_1_sbc_]: initial 120
- CaM_Ca_n_minus_CaNAB [geometry]: initial 0
- CaM_Ca_n_minus_CaNAB_slash_dephosph_inhib1_slash_dephosph_inhib1_cplx [geometry]: initial 0
- CaM_Ca_n_minus_CaNAB_slash_dephosph_minus_PP1_minus_I_star__slash_dephosph_minus_PP1_minus_I_star__cplx [geometry]: initial 0
- CaM_Ca_n_minus_CaNAB_slash_dephosph_inhib1_PSD_slash_dephosph_inhib1_PSD_cplx [geometry]: initial 0
- CaM_Ca_n_minus_CaNAB_slash_dephosph_minus_PP1_minus_I_star__PSD_slash_dephosph_minus_PP1_minus_I_star__PSD_cplx [geometry]: initial 0
- basal_CaMKII_PSD [geometry_sbo_1_sbc_]: initial 2
- tot_minus_CaM_minus_CaMKII_minus_PSD_slash_CaM_minus_act_minus_305_minus_PSD_slash_CaM_minus_act_minus_305_minus_PSD_cplx [geometry_sbo_1_sbc_]: initial 0
- tot_minus_CaM_minus_CaMKII_minus_PSD_slash_CaM_minus_act_minus_286_minus_PSD_slash_CaM_minus_act_minus_286_minus_PSD_cplx [geometry_sbo_1_sbc_]: initial 0
- tot_minus_CaM_minus_CaMKII_minus_PSD_slash_CaM_act_autoph_slash_CaM_act_autoph_cplx [geometry_sbo_1_sbc_]: initial 0
- CaMKII_minus_thr305_minus_PSD [geometry_sbo_1_sbc_]: initial 0
- basal_CaMKII_cyt [geometry]: initial 2; fixed
- Ca_control_cyt [geometry]: initial 0.08; fixed
- Ca_control_PSD [geometry_sbo_1_sbc_]: initial 0.08; fixed
- basal_CaMKII_PSD_control [geometry_sbo_1_sbc_]: initial 2; fixed
- CaMKII_slash_tot_CaM_CaMKII [geometry]: initial 0; fixed
- CaMKII_slash_tot_autonomous_CaMKII [geometry]: initial 2; fixed
- tot_minus_auto_minus_PSD [geometry_sbo_1_sbc_]: initial 2; fixed
- num_286P_minus_PSD [geometry_sbo_1_sbc_]: initial 0
- actCaMKII_minus_PSD [geometry_sbo_1_sbc_]: initial 2
- tot_CaMKII_PSD [geometry_sbo_1_sbc_]: initial 2
- tot_CaMKII_cyt [geometry]: initial 22
- act_CaMKII_cyt [geometry]: initial 2
- tot_minus_CaM_minus_CaMKII_minus_PSD [geometry_sbo_1_sbc_]: initial 0; fixed

Reactions
1. CaMKII_slash_CaMKII_minus_bind_minus_CaM: CaM_minus_Ca4 [geometry] + CaMKII_slash_CaMKII [geometry] <=> CaMKII_slash_CaMKII_minus_CaM [geometry]
   rate = kf * CaM_minus_Ca4 * CaMKII_slash_CaMKII - kb * CaMKII_slash_CaMKII_minus_CaM
   with kf = 4.49997e-15 litre^2 10^-6 mole^-1 second^-1, kb = 4.5e-16 litre second^-1
   This is tricky. There is some cooperativity here arising from interactions between the subunits of the CAMKII holoenzyme. However, the stoichiometry is 1. Kb/Kf = 6e4 #/cell. Rate is fast (see Hanson et al Neuron 12 943-956 1994) so lets say kb = 10. This gives kf = 1.6667e-4 H&S AnnRev Biochem 92 give tau for dissoc as 0.2 sec at low Ca, 0.4 at high. Low Ca = 100 nM = physiol.
2. CaMKII_slash_CaMK_minus_thr286_minus_bind_minus_CaM: CaMKII_slash_CaMKII_minus_thr286 [geometry] + CaM_minus_Ca4 [geometry] <=> CaMKII_slash_CaMKII_minus_thr286_star__minus_CaM [geometry]
   rate = kf * CaMKII_slash_CaMKII_minus_thr286 * CaM_minus_Ca4 - kb * CaMKII_slash_CaMKII_minus_thr286_star__minus_CaM
   with kf = 9.00169e-14 litre^2 10^-6 mole^-1 second^-1, kb = 9e-18 litre second^-1
   Affinity is up 1000X. Time to release is about 20 sec, so the kb is OK at 0.1 This makes Kf around 1.6666e-3
3. CaM_slash_CaM_minus_TR2_minus_bind_minus_Ca: CaM_slash_CaM [geometry] + 2 Ca [geometry] <=> CaM_minus_TR2_minus_Ca2 [geometry]
   rate = kf * CaM_slash_CaM * Ca^2 - kb * CaM_minus_TR2_minus_Ca2
   with kf = 6.47991e-15 litre^3 10^-6 mole^-2 second^-1, kb = 6.48e-15 litre second^-1
   Lets use the fast rate consts here. Since the rates are so different, I am not sure whether the order is relevant. These correspond to the TR2C fragment. We use the Martin et al rates here, plus the Drabicowski binding consts. All are scaled by 3X to cell temp. kf = 2e-10 kb = 72 Stemmer & Klee: K1=.9, K2=1.1. Assume 1.0uM for both. kb/kf=3.6e11. If kb=72, kf = 2e-10 (Exactly the same !)....
4. CaM_slash_CaM_minus_TR2_minus_Ca2_minus_bind_minus_Ca: CaM_minus_TR2_minus_Ca2 [geometry] + Ca [geometry] <=> CaM_minus_Ca3 [geometry]
   rate = kf * CaM_minus_TR2_minus_Ca2 * Ca - kb * CaM_minus_Ca3
   with kf = 3.24002e-16 litre^2 10^-6 mole^-1 second^-1, kb = 9e-16 litre second^-1
   K3 = 21.5, K4 = 2.8. Assuming that the K4 step happens first, we get kb/kf = 2.8 uM = 1.68e6 so kf =6e-6 assuming kb = 10
5. CaM_slash_CaM_minus_TR2_minus_bind_minus_Ca_minus_PSD: CaM_slash_CaM_minus_PSD [geometry_sbo_1_sbc_] + 2 Ca_minus_PSD [geometry_sbo_1_sbc_] <=> CaM_minus_TR2_minus_Ca2_minus_PSD [geometry_sbo_1_sbc_]
   rate = kf * CaM_slash_CaM_minus_PSD * Ca_minus_PSD^2 - kb * CaM_minus_TR2_minus_Ca2_minus_PSD
   with kf = 7.2e-16 litre^3 10^-6 mole^-2 second^-1, kb = 7.2e-16 litre second^-1
   Lets use the fast rate consts here. Since the rates are so different, I am not sure whether the order is relevant. These correspond to the TR2C fragment. We use the Martin et al rates here, plus the Drabicowski binding consts. All are scaled by 3X to cell temp. kf = 2e-10 kb = 72 Stemmer & Klee: K1=.9, K2=1.1. Assume 1.0uM for both. kb/kf=3.6e11. If kb=72, kf = 2e-10 (Exactly the same !)....
6. CaM_slash_CaM_minus_TR2_minus_Ca2_minus_bind_minus_Ca_minus_PSD: CaM_minus_TR2_minus_Ca2_minus_PSD [geometry_sbo_1_sbc_] + Ca_minus_PSD [geometry_sbo_1_sbc_] <=> CaM_minus_Ca3_minus_PSD [geometry_sbo_1_sbc_]
   rate = kf * CaM_minus_TR2_minus_Ca2_minus_PSD * Ca_minus_PSD - kb * CaM_minus_Ca3_minus_PSD
   with kf = 3.6e-17 litre^2 10^-6 mole^-1 second^-1, kb = 1e-16 litre second^-1
   K3 = 21.5, K4 = 2.8. Assuming that the K4 step happens first, we get kb/kf = 2.8 uM = 1.68e6 so kf =6e-6 assuming kb = 10
7. CaM_slash_CaM_minus_Ca3_minus_bind_minus_Ca_minus_PSD: CaM_minus_Ca3_minus_PSD [geometry_sbo_1_sbc_] + Ca_minus_PSD [geometry_sbo_1_sbc_] <=> CaM_minus_Ca4_minus_PSD [geometry_sbo_1_sbc_]
   rate = kf * CaM_minus_Ca3_minus_PSD * Ca_minus_PSD - kb * CaM_minus_Ca4_minus_PSD
   with kf = 4.65012e-18 litre^2 10^-6 mole^-1 second^-1, kb = 1e-16 litre second^-1
   Use K3 = 21.5 uM here from Stemmer and Klee table 3. kb/kf =21.5 * 6e5 so kf = 7.75e-7, kb = 10
8. PP1_slash_Inact_minus_PP1: PP1_slash_I1_star_ [geometry] + PP1_minus_active [geometry] <=> PP1_slash_PP1_minus_I1_star_ [geometry]
   rate = kf * PP1_slash_I1_star_ * PP1_minus_active - kb * PP1_slash_PP1_minus_I1_star_
   with kf = 4.49983e-14 litre^2 10^-6 mole^-1 second^-1, kb = 9e-18 litre second^-1
   K inhib = 1nM from Cohen Ann Rev Bioch 1989, 4 nM from Foukes et al Assume 2 nM. kf /kb = 8.333e-4
9. PP1_slash_dissoc_minus_PP1_minus_I1: PP1_slash_PP1_minus_I1 [geometry] <=> PP1_minus_active [geometry] + PP1_slash_I1 [geometry]
   rate = kf * PP1_slash_PP1_minus_I1 - kb * PP1_minus_active * PP1_slash_I1
   with kf = 9e-17 litre second^-1, kb = 0 litre^2 10^-6 mole^-1 second^-1
   Let us assume that the equil in this case is very far over to the right. This is probably safe.
10. PP2B_slash_Ca_minus_bind_minus_CaNAB_minus_Ca2: 2 Ca [geometry] + PP2B_slash_CaNAB_minus_Ca2 [geometry] <=> CaNAB_minus_Ca4 [geometry]
   rate = kf * Ca^2 * PP2B_slash_CaNAB_minus_Ca2 - kb * CaNAB_minus_Ca4
   with kf = 3.24008e-16 litre^3 10^-6 mole^-2 second^-1, kb = 9e-17 litre second^-1
   This process is probably much more complicated and involves CaM. However, as I can\'t find detailed info I am bundling this into a single step. Based on Steemer and Klee pg 6863, the Kact is 0.5 uM. kf/kb = 1/(0.5 * 6e5)^2 = 1.11e-11
11. PP2B_slash_Ca_minus_bind_minus_CaNAB: PP2B_slash_CaNAB [geometry] + 2 Ca [geometry] <=> PP2B_slash_CaNAB_minus_Ca2 [geometry]
   rate = kf * PP2B_slash_CaNAB * Ca^2 - kb * PP2B_slash_CaNAB_minus_Ca2
   with kf = 9.0072e-13 litre^3 10^-6 mole^-2 second^-1, kb = 9e-17 litre second^-1
   going on the experience with CaM, we put the fast (high affinity) sites first. We only know (Stemmer and Klee) that the affinity is < 70 nM. Assuming 10 nM at first, we get kf = 2.78e-8, kb = 1. Try 20 nM. kf = 7e-9, kb = 1
12. PP2B_slash_CaMCa4_minus_bind_minus_CaNAB: CaM_minus_Ca4 [geometry] + CaNAB_minus_Ca4 [geometry] <=> CaM_Ca_n_minus_CaNAB [geometry]
   rate = kf * CaM_minus_Ca4 * CaNAB_minus_Ca4 - kb * CaM_Ca_n_minus_CaNAB
   with kf = 5.39995e-14 litre^2 10^-6 mole^-1 second^-1, kb = 9e-17 litre second^-1
13. CaMKII_minus_bind_minus_CaM_minus_PSD: CaMKII_minus_PSD [geometry_sbo_1_sbc_] + CaM_minus_Ca4_minus_PSD [geometry_sbo_1_sbc_] <=> CaMKII_minus_CaM_minus_PSD [geometry_sbo_1_sbc_]
   rate = kf * CaMKII_minus_PSD * CaM_minus_Ca4_minus_PSD - kb * CaMKII_minus_CaM_minus_PSD
   with kf = 4.99998e-16 litre^2 10^-6 mole^-1 second^-1, kb = 0 litre second^-1
14. transloc_1: CaMKII_slash_CaMKII_minus_CaM [geometry] + NMDAR [geometry_sbo_1_sbc_] <=> CaMKII_minus_CaM_minus_PSD [geometry_sbo_1_sbc_]
   rate = kf * CaMKII_slash_CaMKII_minus_CaM * NMDAR - kb * CaMKII_minus_CaM_minus_PSD
   with kf = 1.08e-20 litre^2 10^-6 mole^-1 second^-1, kb = 0 litre second^-1
   Rates to match curve in fig2 from Shen and Meyer, Science 284:162-166(1999), calculated for 6:1 alpha:beta CaMKII heterodimers
15. transloc_2: CaMKII_slash_CaMKII_minus_thr286_star__minus_CaM [geometry] + NMDAR [geometry_sbo_1_sbc_] <=> CaMKII_minus_thr286_minus_CaM_minus_PSD [geometry_sbo_1_sbc_]
   rate = kf * CaMKII_slash_CaMKII_minus_thr286_star__minus_CaM * NMDAR - kb * CaMKII_minus_thr286_minus_CaM_minus_PSD
   with kf = 1.08e-20 litre^2 10^-6 mole^-1 second^-1, kb = 0 litre second^-1
   Same as for transloc_1
16. back_1: CaMKII_minus_PSD [geometry_sbo_1_sbc_] <=> CaMKII_slash_CaMKII [geometry] + NMDAR [geometry_sbo_1_sbc_]
   rate = kf * CaMKII_minus_PSD - kb * CaMKII_slash_CaMKII * NMDAR
   with kf = 3e-18 litre second^-1, kb = 5.4e-21 litre^2 10^-6 mole^-1 second^-1
   Rates set by the translocation experiments of Shen and Meyer, Science 1999.
17. back_2: CaMKII_minus_thr305_minus_PSD [geometry_sbo_1_sbc_] <=> CaMKII_slash_CaMK_minus_thr305 [geometry] + NMDAR [geometry_sbo_1_sbc_]
   rate = kf * CaMKII_minus_thr305_minus_PSD - kb * CaMKII_slash_CaMK_minus_thr305 * NMDAR
   with kf = 3e-18 litre second^-1, kb = 5.4e-21 litre^2 10^-6 mole^-1 second^-1
   Same as for back_1
18. CaMKII_minus_thr286_minus_bind_minus_CaM_minus_PSD: CaMKII_minus_thr286_minus_PSD [geometry_sbo_1_sbc_] + CaM_minus_Ca4_minus_PSD [geometry_sbo_1_sbc_] <=> CaMKII_minus_thr286_minus_CaM_minus_PSD [geometry_sbo_1_sbc_]
   rate = kf * CaMKII_minus_thr286_minus_PSD * CaM_minus_Ca4_minus_PSD - kb * CaMKII_minus_thr286_minus_CaM_minus_PSD
   with kf = 1.00002e-14 litre^2 10^-6 mole^-1 second^-1, kb = 1e-18 litre second^-1
   Same values as for the main compartment Can the main compartment pool of Ca/CaM be used?
19. equilib: CaM_minus_Ca4_minus_PSD [geometry_sbo_1_sbc_] <=> CaM_minus_Ca4 [geometry]
   rate = kf * CaM_minus_Ca4_minus_PSD - kb * CaM_minus_Ca4
   with kf = 5.4e-15 litre second^-1, kb = 5.4e-15 litre second^-1
   Diffusional equilibrium between PSD- and cytosolic compartment. According to D. Bary in Cell Movements 2nd ed 2001 D for proteins is 5e-7 cm^2/s giving 10 ms for a translocation of 1 um.
20. PP1_PSD_slash_dissoc_minus_PP1_minus_I1: PP1_PSD_slash_PP1_minus_I1 [geometry_sbo_1_sbc_] <=> PP1_PSD_slash_I1 [geometry_sbo_1_sbc_] + PP1_minus_active_PSD [geometry_sbo_1_sbc_]
   rate = kf * PP1_PSD_slash_PP1_minus_I1 - kb * PP1_PSD_slash_I1 * PP1_minus_active_PSD
   with kf = 1e-17 litre second^-1, kb = 0 litre^2 10^-6 mole^-1 second^-1
   Let us assume that the equil in this case is very far over to the right. This is probably safe.
21. Inact_minus_PP1: PP1_PSD_slash_I1_star_ [geometry_sbo_1_sbc_] + PP1_minus_active_PSD [geometry_sbo_1_sbc_] <=> PP1_PSD_slash_PP1_minus_I1_star_ [geometry_sbo_1_sbc_]
   rate = kf * PP1_PSD_slash_I1_star_ * PP1_minus_active_PSD - kb * PP1_PSD_slash_PP1_minus_I1_star_
   with kf = 4.9998e-15 litre^2 10^-6 mole^-1 second^-1, kb = 1e-18 litre second^-1
   K inhib = 1nM from Cohen Ann Rev Bioch 1989, 4 nM from Foukes et al Assume 2 nM. kf /kb = 8.333e-4
22. CaM_minus_Ca3_minus_bind_minus_Ca: CaM_minus_Ca3 [geometry] + Ca [geometry] <=> CaM_minus_Ca4 [geometry]
   rate = kf * CaM_minus_Ca3 * Ca - kb * CaM_minus_Ca4
   with kf = 4.18499e-17 litre^2 10^-6 mole^-1 second^-1, kb = 9e-16 litre second^-1
   Use K3 = 21.5 uM here from Stemmer and Klee table 3. kb/kf =21.5 * 6e5 so kf = 7.75e-7, kb = 10
23. CaMKII_minus_diss_minus_CaM: CaMKII_minus_CaM_minus_PSD [geometry_sbo_1_sbc_] <=> CaM_minus_Ca4_minus_PSD [geometry_sbo_1_sbc_] + CaMKII_minus_PSD [geometry_sbo_1_sbc_]
   rate = kf * CaMKII_minus_CaM_minus_PSD - kb * CaM_minus_Ca4_minus_PSD * CaMKII_minus_PSD
   with kf = 5e-17 litre second^-1, kb = 0 litre^2 10^-6 mole^-1 second^-1
24. Ca_stoch_cyt: Ca_control_cyt [geometry] <=> Ca [geometry]
   rate = kf * Ca_control_cyt - kb * Ca
   with kf = 9e-15 litre second^-1, kb = 9e-15 litre second^-1
25. Ca_stoch_PSD: Ca_control_PSD [geometry_sbo_1_sbc_] <=> Ca_minus_PSD [geometry_sbo_1_sbc_]
   rate = kf * Ca_control_PSD - kb * Ca_minus_PSD
   with kf = 1e-15 litre second^-1, kb = 1e-15 litre second^-1
26. Stoch_Basal_CaMKII_PSD: basal_CaMKII_PSD_control [geometry_sbo_1_sbc_] <=> basal_CaMKII_PSD [geometry_sbo_1_sbc_]
   rate = kf * basal_CaMKII_PSD_control - kb * basal_CaMKII_PSD
   with kf = 1e-17 litre second^-1, kb = 1e-17 litre second^-1
27. PP1_minus_active_slash_Deph_minus_thr286_1: CaMKII_slash_CaMKII_minus_thr286_star__minus_CaM [geometry] + PP1_minus_active [geometry] <=> PP1_minus_active_slash_Deph_minus_thr286_slash_Deph_minus_thr286_cplx [geometry]
   rate = k1 * CaMKII_slash_CaMKII_minus_thr286_star__minus_CaM * PP1_minus_active - k2 * PP1_minus_active_slash_Deph_minus_thr286_slash_Deph_minus_thr286_cplx
   with k1 = 2.20629e-16 litre^2 10^-6 mole^-1 second^-1, k2 = 9e-16 litre second^-1
28. PP1_minus_active_slash_Deph_minus_thr286_2: PP1_minus_active_slash_Deph_minus_thr286_slash_Deph_minus_thr286_cplx [geometry] => CaMKII_slash_CaMKII_minus_CaM [geometry] + PP1_minus_active [geometry]
   rate = k3 * PP1_minus_active_slash_Deph_minus_thr286_slash_Deph_minus_thr286_cplx
   with k3 = 2.25e-16 litre second^-1
29. PP1_minus_active_slash_Deph_minus_thr286b_1: CaMKII_slash_CaMKII_minus_thr286 [geometry] + PP1_minus_active [geometry] <=> PP1_minus_active_slash_Deph_minus_thr286b_slash_Deph_minus_thr286b_cplx [geometry]
   rate = k1 * CaMKII_slash_CaMKII_minus_thr286 * PP1_minus_active - k2 * PP1_minus_active_slash_Deph_minus_thr286b_slash_Deph_minus_thr286b_cplx
   with k1 = 2.20629e-16 litre^2 10^-6 mole^-1 second^-1, k2 = 9e-16 litre second^-1
30. PP1_minus_active_slash_Deph_minus_thr286b_2: PP1_minus_active_slash_Deph_minus_thr286b_slash_Deph_minus_thr286b_cplx [geometry] => CaMKII_slash_CaMKII [geometry] + PP1_minus_active [geometry]
   rate = k3 * PP1_minus_active_slash_Deph_minus_thr286b_slash_Deph_minus_thr286b_cplx
   with k3 = 2.25e-16 litre second^-1
31. PP1_minus_active_slash_Deph_minus_thr305_1: CaMKII_slash_CaMKII_star__star__star_ [geometry] + PP1_minus_active [geometry] <=> PP1_minus_active_slash_Deph_minus_thr305_slash_Deph_minus_thr305_cplx [geometry]
   rate = k1 * CaMKII_slash_CaMKII_star__star__star_ * PP1_minus_active - k2 * PP1_minus_active_slash_Deph_minus_thr305_slash_Deph_minus_thr305_cplx
   with k1 = 2.20629e-16 litre^2 10^-6 mole^-1 second^-1, k2 = 9e-16 litre second^-1
32. PP1_minus_active_slash_Deph_minus_thr305_2: PP1_minus_active_slash_Deph_minus_thr305_slash_Deph_minus_thr305_cplx [geometry] => CaMKII_slash_CaMKII_minus_thr286 [geometry] + PP1_minus_active [geometry]
   rate = k3 * PP1_minus_active_slash_Deph_minus_thr305_slash_Deph_minus_thr305_cplx
   with k3 = 2.25e-16 litre second^-1
33. PP1_minus_active_slash_Deph_minus_thr286c_1: CaMKII_slash_CaMKII_star__star__star_ [geometry] + PP1_minus_active [geometry] <=> PP1_minus_active_slash_Deph_minus_thr286c_slash_Deph_minus_thr286c_cplx [geometry]
   rate = k1 * CaMKII_slash_CaMKII_star__star__star_ * PP1_minus_active - k2 * PP1_minus_active_slash_Deph_minus_thr286c_slash_Deph_minus_thr286c_cplx
   with k1 = 2.20629e-16 litre^2 10^-6 mole^-1 second^-1, k2 = 9e-16 litre second^-1
34. PP1_minus_active_slash_Deph_minus_thr286c_2: PP1_minus_active_slash_Deph_minus_thr286c_slash_Deph_minus_thr286c_cplx [geometry] => CaMKII_slash_CaMK_minus_thr305 [geometry] + PP1_minus_active [geometry]
   rate = k3 * PP1_minus_active_slash_Deph_minus_thr286c_slash_Deph_minus_thr286c_cplx
   with k3 = 2.25e-16 litre second^-1
35. PP1_minus_active_slash_Deph_minus_thr305a_1: CaMKII_slash_CaMK_minus_thr305 [geometry] + PP1_minus_active [geometry] <=> PP1_minus_active_slash_Deph_minus_thr305a_slash_Deph_minus_thr305a_cplx [geometry]
   rate = k1 * CaMKII_slash_CaMK_minus_thr305 * PP1_minus_active - k2 * PP1_minus_active_slash_Deph_minus_thr305a_slash_Deph_minus_thr305a_cplx
   with k1 = 2.20629e-16 litre^2 10^-6 mole^-1 second^-1, k2 = 9e-16 litre second^-1
36. PP1_minus_active_slash_Deph_minus_thr305a_2: PP1_minus_active_slash_Deph_minus_thr305a_slash_Deph_minus_thr305a_cplx [geometry] => CaMKII_slash_CaMKII [geometry] + PP1_minus_active [geometry]
   rate = k3 * PP1_minus_active_slash_Deph_minus_thr305a_slash_Deph_minus_thr305a_cplx
   with k3 = 2.25e-16 litre second^-1
37. PKA_minus_active_slash_PKA_minus_phosph_minus_I1_1: PP1_slash_I1 [geometry] + PKA_minus_active [geometry] <=> PKA_minus_active_slash_PKA_minus_phosph_minus_I1_slash_PKA_minus_phosph_minus_I1_cplx [geometry]
   rate = k1 * PP1_slash_I1 * PKA_minus_active - k2 * PKA_minus_active_slash_PKA_minus_phosph_minus_I1_slash_PKA_minus_phosph_minus_I1_cplx
   with k1 = 5.39995e-16 litre^2 10^-6 mole^-1 second^-1, k2 = 3.24e-15 litre second^-1
   #s from Bramson et al CRC crit rev Biochem 15:2 93-124. They have a huge list of peptide substrates and I have chosen high-ish rates. These consts give too much PKA activity, so lower Vmax 1/3. Now, k1 = 3e-5, k2 = 36, k3 = 9 (still pretty fast). Also lower Km 1/3 so k1 = 1e-5 Cohen et al FEBS Lett 76:182-86 1977 say rate =30% PKA act on phosphokinase beta.
38. PKA_minus_active_slash_PKA_minus_phosph_minus_I1_2: PKA_minus_active_slash_PKA_minus_phosph_minus_I1_slash_PKA_minus_phosph_minus_I1_cplx [geometry] => PP1_slash_I1_star_ [geometry] + PKA_minus_active [geometry]
   rate = k3 * PKA_minus_active_slash_PKA_minus_phosph_minus_I1_slash_PKA_minus_phosph_minus_I1_cplx
   with k3 = 8.1e-16 litre second^-1
39. PKA_minus_active_slash_PKA_minus_phosph_minus_I1_PSD_1: PP1_PSD_slash_I1 [geometry_sbo_1_sbc_] + PKA_minus_active [geometry] <=> PKA_minus_active_slash_PKA_minus_phosph_minus_I1_PSD_slash_PKA_minus_phosph_minus_I1_PSD_cplx [geometry]
   rate = k1 * PP1_PSD_slash_I1 * PKA_minus_active - k2 * PKA_minus_active_slash_PKA_minus_phosph_minus_I1_PSD_slash_PKA_minus_phosph_minus_I1_PSD_cplx
   with k1 = 5.99994e-17 litre^2 10^-6 mole^-1 second^-1, k2 = 3.24e-15 litre second^-1
40. PKA_minus_active_slash_PKA_minus_phosph_minus_I1_PSD_2: PKA_minus_active_slash_PKA_minus_phosph_minus_I1_PSD_slash_PKA_minus_phosph_minus_I1_PSD_cplx [geometry] => PP1_PSD_slash_I1_star_ [geometry_sbo_1_sbc_] + PKA_minus_active [geometry]
   rate = k3 * PKA_minus_active_slash_PKA_minus_phosph_minus_I1_PSD_slash_PKA_minus_phosph_minus_I1_PSD_cplx
   with k3 = 8.1e-16 litre second^-1
41. CaMKII_slash_tot_CaM_CaMKII_slash_CaM_act_305_1: CaMKII_slash_CaMKII_minus_thr286 [geometry] + CaMKII_slash_tot_CaM_CaMKII [geometry] <=> CaMKII_slash_tot_CaM_CaMKII_slash_CaM_act_305_slash_CaM_act_305_cplx [geometry]
   rate = k1 * CaMKII_slash_CaMKII_minus_thr286 * CaMKII_slash_tot_CaM_CaMKII - k2 * CaMKII_slash_tot_CaM_CaMKII_slash_CaM_act_305_slash_CaM_act_305_cplx
   with k1 = 1.18944e-17 litre^2 10^-6 mole^-1 second^-1, k2 = 2.16e-15 litre second^-1
   Rates from autocamtide phosphorylation, from Hanson and Schulman JBC 267:24 17216-17224 1992. Jan 1 1998: Speed up 12x to match fig 5.